MNXR202829: reaction in the MetaNetX namespace

Reaction: L-cysteinyl-[protein] + S-nitroso-L-cysteinyl-[SCAN] = S-nitroso-L-cysteinyl-[protein] + L-cysteinyl-[SCAN]
Not balanced or not checked.
Compounds:
- L-cysteinyl-[protein] (MNXM1089926; rheaG:10131)
- S-nitroso-L-cysteinyl-[SCAN] (MNXM1563436; rheaG:19069)
- S-nitroso-L-cysteinyl-[protein] (MNXM1135061; rheaG:17091)
- L-cysteinyl-[SCAN] (MNXM1563435; rheaG:19068)

The same reaction in each source database:
- Rhea 78387: S-nitroso-L-cysteinyl-[SCAN] + L-cysteinyl-[protein] = L-cysteinyl-[SCAN] + S-nitroso-L-cysteinyl-[protein]
